sbds (ZFIN:ZDB-GENE-040426-1116)
GO-CAM causal activity model. Organism: Danio rerio.

Annotated activities:
- sbds acts causally upstream of or within exocrine pancreas development [mutant phenotype: PMID 18356737]
- sbds acts causally upstream of or within granulocyte differentiation [mutant phenotype: PMID 18356737]
- sbds acts causally upstream of or within ribosome biogenesis [mutant phenotype: PMID 22872088]
- sbds acts causally upstream of or within myeloid leukocyte differentiation [mutant phenotype: PMID 22872088]